Caption: Roles of H2S in the stimulation of cellular bioenergetics in cancer cells. H2S can serve as a direct electron donor into the mitochondrial electron transport chain at the level of Complex II via SQR (Pathway #1), but also, at low concentrations, it can serve as an electron donor at Complex IV (Pathway #2). H2S can inhibit mitochondrial cAMP phosphodiesterases (as PDE2A), and thereby stimulate intramitochondrial cAMP-dependent protein kinases, which can phosphorylate and thus further activate the electron transport chain (Pathway #3). In addition, H2S can sulfhydrate LDH-A, resulting in its activation (Pathway #4). H2S can also directly stimulate the activity of ATP synthase via the sulfhydration of specific cysteines (Pathway #5). H2S can regulate mitochondrial dynamics (fusion/fission) to maintain the mitochondrial pool in its most effective state (Pathway #6). H2S can also increase mitochondrial mass via the stimulation of mitochondrial biogenesis (Pathway #7). Additional mechanisms underlying mitochondrial “stabilization” may be simply related to the general antioxidant role of H2S (Pathway #8). Another mitochondrial protective mechanism is related to the stimulation of mitochondrial DNA repair (Pathway #12). H2S may also support the cancer cell metabolism via the stimulation of glycolysis, in part through GAPDH and PKM2 sulfhydration and their consequent activation (Pathway #9). H2S may also stimulate the uptake of glucose and its utilization (Pathway #10), and lipid uptake and its utilization (Pathway #11) into the cells.
Paper: Emerging roles of cystathionine β-synthase in various forms of cancer. Kelly Ascenção, et al. Redox Biol. 2022 Jul;53:102331. PMC9168780, F9
Pathway figure: Emerging roles of cystathionine Beta-synthase in various forms of cancer
